MetaCyc pathway class: Peptidoglycan Cross-Bridge Biosynthesis

ModelSEED biochemistry holds 9 reactions in this class.

Broader classes: Cell Wall Biosynthesis; Cell Structure Biosynthesis

Pathways whose reactions all fall in this class (4):
- peptidoglycan cross-bridge biosynthesis I (S. aureus) (3 reactions)
- peptidoglycan cross-bridge biosynthesis II (E. faecium) (2 reactions)
- peptidoglycan cross-bridge biosynthesis III (Enterococcus faecalis) (2 reactions)
- peptidoglycan cross-bridge biosynthesis IV (Weissella viridescens) (2 reactions)